fat-1 (Omega-3 fatty acid desaturase fat-1, Q9NEQ0), Caenorhabditis elegans
============================================================

Lipid metabolism enzyme curated in SwissLipids (SLP:000000265). Curated reactions: 4.

1. (8Z,11Z,14Z)-eicosatrienoyl-CoA + 2 [Fe(II)-cytochrome b5] + 2 H+ + O2 => (8Z,11Z,14Z,17Z)-eicosatetraenoyl-CoA + 2 [Fe(III)-cytochrome b5] + 2 H2O (RHEA:36884)
2. (5Z,8Z,11Z,14Z)-eicosatetraenoyl-CoA + 2 [Fe(II)-cytochrome b5] + 2 H+ + O2 => (5Z,8Z,11Z,14Z,17Z)-eicosapentaenoyl-CoA + 2 [Fe(III)-cytochrome b5] + 2 H2O (RHEA:36868)
3. (7Z,10Z,13Z,16Z)-docosatetraenoyl-CoA + 2 [Fe(II)-cytochrome b5] + 2 H+ + O2 => (7Z,10Z,13Z,16Z,19Z)-docosapentaenoyl-CoA + 2 [Fe(III)-cytochrome b5] + 2 H2O (RHEA:40424)
4. (9Z,12Z)-octadecadienoyl-CoA + 2 [Fe(II)-cytochrome b5] + 2 H+ + O2 => (9Z,12Z,15Z)-octadecatrienoyl-CoA + 2 [Fe(III)-cytochrome b5] + 2 H2O (RHEA:66041)